Reaction: 1-Alkyl-sn-glycero-3-phosphocholines (MNXM343311) + ACYL-COA (MNXM491059) = CoA (MNXM727276) + Organyl-acyl-glycero-phosphocholines (MNXM731269)
Not balanced or not checked.
Compounds:
- 1-Alkyl-sn-glycero-3-phosphocholines (MNXM343311; seedM:cpd21771), C9H21NO6P*, charge 0, SMILES [*]COC[C@@H](O)COP(=O)([O-])OCC[N+](C)(C)C
- ACYL-COA (MNXM491059; seedM:cpd22234), C22H31N7O17P3S*, charge -4, SMILES [*]C(=O)SCCNC(=O)CCNC(=O)[C@H](O)C(C)(C)COP(=O)([O-])OP(=O)([O-])OC[C@H]1O[C@@H](N2C=NC3=C(N)N=CN=C32)[C@H](O)[C@@H]1OP(=O)([O-])[O-]
- CoA (MNXM727276; chebi:57287), C21H32N7O16P3S, charge -4, SMILES CC(C)(COP(=O)([O-])OP(=O)([O-])OC[C@H]1O[C@@H](N2C=NC3=C2N=CN=C3N)[C@H](O)[C@@H]1OP(=O)([O-])[O-])[C@@H](O)C(=O)NCCC(=O)NCCS
- Organyl-acyl-glycero-phosphocholines (MNXM731269; seedM:cpd27728), C10H20NO7P*2, charge 0, SMILES [*]COC[C@H](COP(=O)([O-])OCC[N+](C)(C)C)OC([*])=O

The same reaction in each source database:
- ModelSEED: 1-Alkyl-sn-glycero-3-phosphocholines + ACYL-COA = CoA + Organyl-acyl-glycero-phosphocholines

Names: acyl-CoA:1-alkyl-sn-glycero-3-phosphocholine O-acyltransferase; 1-alkylglycerophosphocholine O-acyltransferase; 2.3.1.63-RXN.c
EC numbers: 2.3.1.63 (1-alkylglycerophosphocholine O-acyltransferase)
Source identifiers: ModelSEED rxn17478
MetaNetX MNXR174046
